Organism: Homo sapiens
Source: CORUM
Cell line: 293T-REx cells
Purification: cosedimentation through density gradient; tandem affinity purification
Reference: PMID 22325352

Subunits (13):
- CBX3 (chromobox 3): Chromobox protein homolog 3
- E2F6 (E2F transcription factor 6): Transcription factor E2F6
- HDAC1 (histone deacetylase 1): Histone deacetylase 1
- HDAC2 (histone deacetylase 2): Histone deacetylase 2
- L3MBTL2 (L3MBTL histone methyl-lysine binding protein 2): Lethal(3)malignant brain tumor-like protein 2
- MAX (MYC associated transcriptional regulator X): Protein max
- MGA (MAX dimerization protein MGA): MAX gene-associated protein
- PCGF6 (polycomb group ring finger 6): Polycomb group RING finger protein 6
- RING1 (ring finger protein 1): E3 ubiquitin-protein ligase RING1
- RNF2 (ring finger protein 2): E3 ubiquitin-protein ligase RING2
- TFDP1 (transcription factor Dp-1): Transcription factor Dp-1
- WDR5 (WD repeat domain 5): WD repeat-containing protein 5
- YAF2 (YY1 associated factor 2): YY1-associated factor 2

Complex: PRC1.6b complex
PCGF6 target genes were enriched for phenotype like abnormal vaginal opening/morphology in mice.
Functions: regulation of DNA-templated transcription; PRC1 complex
